MNXR203449: reaction in the MetaNetX namespace

Reaction: acetyl-CoA (MNXM1104266) + Glycyl-tRNA(Gly) (MNXM741182) = N-acetylglycyl-tRNA(Gly) (MNXM1563480) + CoA (MNXM727276)
Not balanced or not checked.
Compounds:
- acetyl-CoA (MNXM1104266; chebi:57288), C23H34N7O17P3S, charge -4, SMILES CC(=O)SCCNC(=O)CCNC(=O)[C@H](O)C(C)(C)COP(=O)([O-])OP(=O)([O-])OC[C@H]1O[C@@H](N2C=NC3=C2N=CN=C3N)[C@H](O)[C@@H]1OP(=O)([O-])[O-]
- Glycyl-tRNA(Gly) (MNXM741182; biggM:glytrna), C12H15N6O4*, charge 0, SMILES [*]CC1OC(N2C=NC3=C2N=CN=C3N)C(OC(=O)CN)C1O
- N-acetylglycyl-tRNA(Gly) (MNXM1563480; rheaG:19766)
- CoA (MNXM727276; chebi:57287), C21H32N7O16P3S, charge -4, SMILES CC(C)(COP(=O)([O-])OP(=O)([O-])OC[C@H]1O[C@@H](N2C=NC3=C2N=CN=C3N)[C@H](O)[C@@H]1OP(=O)([O-])[O-])[C@@H](O)C(=O)NCCC(=O)NCCS

The same reaction in each source database:
- Rhea 81867: glycyl-tRNA(Gly) + acetyl-CoA = N-acetylglycyl-tRNA(Gly) + CoA + H(+)
